DTDP-L-rhamnose biosynthesis in Xanthomonas campestris pv. campestris (strain ATCC 33913 / DSM 3586 / NCPPB 528 / LMG 568 / P 25)

Class: Carbohydrate biosynthesis

Member: dTDP-glucose 4,6-dehydratase, gene rfbB (XCC0621), UniProt P0C7J0, EC 4.2.1.46
  dTDP-alpha-D-glucose = dTDP-4-dehydro-6-deoxy-alpha-D-glucose + H2O [RHEA:17221]
  Cofactors: NAD(+)
  Evidence for the pathway: by similarity
Member: Glucose-1-phosphate thymidylyltransferase, gene rmlA (XCC0622), UniProt P0C7J4, EC 2.7.7.24
  dTTP + alpha-D-glucose 1-phosphate + H(+) = dTDP-alpha-D-glucose + diphosphate [RHEA:15225]
  Cofactors: Mg(2+)
  Function: Catalyzes the formation of dTDP-glucose, from dTTP and glucose 1-phosphate, as well as its pyrophosphorolysis.
